Reaction: 2 NADP+ + (R)-Canadine <-> 2 H+ + 2 NADPH + Berberine (SABIO-RK)
Pathways: Biosynthesis of secondary metabolites; Isoquinoline alkaloid biosynthesis
KEGG Reaction: R07169